KCND3
Type: protein
Organism: Homo sapiens
Identifier: Q9UK17
Protein name: A-type voltage-gated potassium channel KCND3

Curated causal relations that act on it:
- EGFR (Epidermal growth factor receptor) up-regulates the activity of KCND3 by phosphorylation at Tyr136 (GDCCYEEyKDRKREN).
  Evidence (PMID 22198508; Homo sapiens, HEK-293 cell): These results indicate that Y108 (for Src-family kinases) and Y136 (for EGFR kinase) are involved in the tyrosine phosphorylation of hKv4.3 channels.
  Evidence (PMID 22198508): Our results demonstrate that human atrial I(to) and cloned hKv4.3 channels are modulated by EGFR kinase via phosphorylation of the Y136 residue and by Src-family kinases via phosphorylation of the Y108 residue We found that human atrial I(to) was inhibited by the broad-spectrum PTK inhibitor genistein, the selective epidermal growth factor receptor (EGFR) kinase inhibitor AG556, and the Src-family kinases inhibitor PP2.
- FGR (Tyrosine-protein kinase Fgr) up-regulates the activity of KCND3 by phosphorylation at Tyr108 (GKLHYPRyECISAYD).
  Evidence (PMID 22198508; Homo sapiens, HEK-293 cell): These results indicate that Y108 (for Src-family kinases) and Y136 (for EGFR kinase) are involved in the tyrosine phosphorylation of hKv4.3 channels.
- FYN (Tyrosine-protein kinase Fyn) up-regulates the activity of KCND3 by phosphorylation at Tyr108 (GKLHYPRyECISAYD).
  Evidence (PMID 22198508; Homo sapiens, HEK-293 cell): These results indicate that Y108 (for Src-family kinases) and Y136 (for EGFR kinase) are involved in the tyrosine phosphorylation of hKv4.3 channels.
- LYN (Tyrosine-protein kinase Lyn) up-regulates the activity of KCND3 by phosphorylation at Tyr108 (GKLHYPRyECISAYD).
  Evidence (PMID 22198508; Homo sapiens, HEK-293 cell): These results indicate that Y108 (for Src-family kinases) and Y136 (for EGFR kinase) are involved in the tyrosine phosphorylation of hKv4.3 channels.
- SRC (Proto-oncogene tyrosine-protein kinase Src) up-regulates the activity of KCND3 by phosphorylation at Tyr108 (GKLHYPRyECISAYD).
  Evidence (PMID 22198508; Homo sapiens, HEK-293 cell): These results indicate that Y108 (for Src-family kinases) and Y136 (for EGFR kinase) are involved in the tyrosine phosphorylation of hKv4.3 channels.
- SRC_kinase_family (protein family: LCK, FYN, YES1, LYN, HCK, FGR, SRC, FRK, BLK) up-regulates the activity of KCND3 by phosphorylation at Tyr108 (GKLHYPRyECISAYD).
  Evidence (PMID 22198508): Our results demonstrate that human atrial I(to) and cloned hKv4.3 channels are modulated by EGFR kinase via phosphorylation of the Y136 residue and by Src-family kinases via phosphorylation of the Y108 residue We found that human atrial I(to) was inhibited by the broad-spectrum PTK inhibitor genistein, the selective epidermal growth factor receptor (EGFR) kinase inhibitor AG556, and the Src-family kinases inhibitor PP2.